Relations of Homo sapiens UNC119 in Comparative Toxicogenomics Database, through Pathway Commons
Gene-to-gene relations here were derived automatically, often by joining two papers through a shared chemical. They need not mean that one gene acts on the other.

UNC119 has its expression controlled by NOG [PMID 27188386].
UNC119 is affected by CGP 52608 [PMID 28238834]; N(alpha)-methyl-L-tryptophan [PMID 31054353]; Nicotine [PMID 16949557]; Vincristine [PMID 23649840]; Zinc deficiency [PMID 15226459, 16979875]; all-trans-retinoic acid [PMID 33167477]; benzo[a]pyrene [PMID 27901495]; bisphenol A [PMID 32387340]; cisplatin [PMID 27392435]; copper(II) sulfate [PMID 19549813]; dorsomorphin [PMID 27188386]; sunitinib [PMID 31533062]; trichostatin A [PMID 24935251, 28542535]; urethane [PMID 28818685]; valproic acid [PMID 23179753, 26272509, 27188386]; zinc sulfate [PMID 15226459].
UNC119 is in a complex with RORA.